Mir92b (MGI:MGI:3718577)
GO-CAM causal activity model. Organism: Mus musculus.

Annotated activities:
- Mir92b acts causally upstream of or within long-term synaptic potentiation [expression pattern: PMID 25858512]
- Mir92b acts causally upstream of or within cellular response to amino acid stimulus (occurs in liver) [direct assay: PMID 20548288]
- Mir92b acts causally upstream of or within response to oxygen levels [direct assay: PMID 18723672]